Pathway figure: Complement in ischaemia–reperfusion injury and transplantation
Paper: Complement in ischaemia–reperfusion injury and transplantation. Mark C. Howard, et al. Semin Immunopathol. 2021;43(6):789-797. PMC8579729, F1
Possible Homo sapiens genes, matched automatically to the figure's text: MASP1, MASP2, C3, C5, CS
Possible Mus musculus genes, matched automatically to the figure's text: Masp1, Masp2, C3, Cs

Caption: A summary of how complement is activated in IRI and transplantation alongside the downstream consequences. IRI causes stressed epithelial tissue to expose fucosylated ligands (black triangles) which are bound by lectin pathway pattern recognition molecules (PRMs). Antibody-mediated rejection (ABMR) is mediated by donor-specific antibody (DSA) which binds donor endothelial cells (ECs), at sites of inflammation—DSA is then bound by C1q, the PRM of the classical pathway. Both the classical and lectin pathway PRMs activate their respective complement pathways, ultimately producing C3 convertases that cleave C3 to C3a and C3b. C3a, amongst other roles contributes to T cell activation and proliferation. C3b causes activation of the alternative pathway which creates more C3 convertase and therefore a further increase in C3a and C3b. C3b combines with other complement pathway components to create C5 convertases and cleave C5. The resulting products of C5 cleavage are C5a which contributes to inflammation, T cell activation and proliferation and antigen presentation, as well as contributing to ABMR. Another product C5b, alongside complement components C6 to 9 form the terminal complement component, membrane attack complex (MAC). Another downstream product of C3 cleavage, C3d also contributes to retention of antigen in FDCs, and increased stimulation of B cells. Alongside the traditional complement pathway activation, the PRMs of the lectin pathway are also able to crosstalk with the coagulation pathway through the MBL-associated serine proteases (MASPs) 1 and 2 which ultimately results in the attraction of phagocytes, as well as providing adhesion points for immune cells. Epithelial and endothelial injury induced by these processes drives the cycle of complement activation and coagulation feeding back into the pathways described above
